probable transcriptional regulator (PA1630)

Organism: Pseudomonas aeruginosa PAO1
Location: Cytoplasmic
General function: regulation of transcription, DNA-templated
Specific function: DNA binding